L-tryptophan biosynthesis in Methylorubrum populi (strain ATCC BAA-705 / NCIMB 13946 / BJ001) (Methylobacterium populi)

Class: Amino-acid biosynthesis

Sub-pathway: L-tryptophan from chorismate
Step 2 of 5: Anthranilate phosphoribosyltransferase, gene trpD (Mpop_5211), UniProt B1Z9R9, EC 2.4.2.18
  N-(5-phospho-beta-D-ribosyl)anthranilate + diphosphate = 5-phospho-alpha-D-ribose 1-diphosphate + anthranilate [RHEA:11768]
  Cofactors: Mg(2+)
  Function: Catalyzes the transfer of the phosphoribosyl group of 5-phosphorylribose-1-pyrophosphate (PRPP) to anthranilate to yield N-(5'-phosphoribosyl)-anthranilate (PRA).
  Evidence for the pathway: by sequence model
Step 5 of 5: Tryptophan synthase alpha chain, gene trpA (Mpop_4960), UniProt B1ZLY7, EC 4.2.1.20
  (1S,2R)-1-C-(indol-3-yl)glycerol 3-phosphate + L-serine = D-glyceraldehyde 3-phosphate + L-tryptophan + H2O [RHEA:10532]
  Evidence for the pathway: by sequence model
Step 5 of 5: Tryptophan synthase beta chain, gene trpB (Mpop_0201), UniProt B1ZG57, EC 4.2.1.20
  (1S,2R)-1-C-(indol-3-yl)glycerol 3-phosphate + L-serine = D-glyceraldehyde 3-phosphate + L-tryptophan + H2O [RHEA:10532]
  Cofactors: pyridoxal 5'-phosphate
  Evidence for the pathway: by sequence model
